Target: RNF167
Organism: Homo sapiens
Identifier: Q9H6Y7
Protein name: E3 ubiquitin-protein ligase RNF167

Regulation collected from pathway and interaction resources:
1. UBE2E1 (Ubiquitin-conjugating enzyme E2 E1) activates RNF167 [HINT, Lit-BM-17, SIGNOR, SPIKE; PMID 16314844, 33650289, 35114100, 19690564, 23414517]
2. BIRC6+RPS27A complex activates RNF167 [SIGNOR; PMID 34199813]
3. BIRC6+UBA52 complex activates RNF167 [SIGNOR; PMID 34199813]
4. BIRC6+UBB complex activates RNF167 [SIGNOR; PMID 34199813]
5. BIRC6+UBC complex activates RNF167 [SIGNOR; PMID 34199813]
6. RPS27A+UBE2A complex activates RNF167 [SIGNOR; PMID 34199813]
7. RPS27A+UBE2B complex activates RNF167 [SIGNOR; PMID 34199813]
8. RPS27A+UBE2C complex activates RNF167 [SIGNOR; PMID 34199813]
9. RPS27A+UBE2D1 complex activates RNF167 [SIGNOR; PMID 34199813]
10. RPS27A+UBE2D2 complex activates RNF167 [SIGNOR; PMID 34199813]
11. RPS27A+UBE2D3 complex activates RNF167 [SIGNOR; PMID 34199813]
12. RPS27A+UBE2D4 complex activates RNF167 [SIGNOR; PMID 34199813]
13. RPS27A+UBE2E1 complex activates RNF167 [SIGNOR; PMID 34199813]
14. RPS27A+UBE2E2 complex activates RNF167 [SIGNOR; PMID 34199813]
15. RPS27A+UBE2E3 complex activates RNF167 [SIGNOR; PMID 34199813]
16. RPS27A+UBE2G1 complex activates RNF167 [SIGNOR; PMID 34199813]
17. RPS27A+UBE2G2 complex activates RNF167 [SIGNOR; PMID 34199813]
18. RPS27A+UBE2H complex activates RNF167 [SIGNOR; PMID 34199813]
19. RPS27A+UBE2I complex activates RNF167 [SIGNOR; PMID 34199813]
20. RPS27A+UBE2J1 complex activates RNF167 [SIGNOR; PMID 34199813]
21. RPS27A+UBE2J2 complex activates RNF167 [SIGNOR; PMID 34199813]
22. RPS27A+UBE2K complex activates RNF167 [SIGNOR; PMID 34199813]
23. RPS27A+UBE2L3 complex activates RNF167 [SIGNOR; PMID 34199813]
24. RPS27A+UBE2L5 complex activates RNF167 [SIGNOR; PMID 34199813]
25. RPS27A+UBE2L6 complex activates RNF167 [SIGNOR; PMID 34199813]
26. RPS27A+UBE2M complex activates RNF167 [SIGNOR; PMID 34199813]
27. RPS27A+UBE2N complex activates RNF167 [SIGNOR; PMID 34199813]
28. RPS27A+UBE2NL complex activates RNF167 [SIGNOR; PMID 34199813]
29. RPS27A+UBE2Q1 complex activates RNF167 [SIGNOR; PMID 34199813]
30. RPS27A+UBE2Q2 complex activates RNF167 [SIGNOR; PMID 34199813]
31. RPS27A+UBE2R2 complex activates RNF167 [SIGNOR; PMID 34199813]
32. RPS27A+UBE2S complex activates RNF167 [SIGNOR; PMID 34199813]
33. RPS27A+UBE2T complex activates RNF167 [SIGNOR; PMID 34199813]
34. RPS27A+UBE2U complex activates RNF167 [SIGNOR; PMID 34199813]
35. RPS27A+UBE2V1 complex activates RNF167 [SIGNOR; PMID 34199813]
36. RPS27A+UBE2V2 complex activates RNF167 [SIGNOR; PMID 34199813]
37. RPS27A+UBE2W complex activates RNF167 [SIGNOR; PMID 34199813]
38. RPS27A+UBE2Z complex activates RNF167 [SIGNOR; PMID 34199813]
39. UBA52+UBE2A complex activates RNF167 [SIGNOR; PMID 34199813]
40. UBA52+UBE2B complex activates RNF167 [SIGNOR; PMID 34199813]
41. UBA52+UBE2C complex activates RNF167 [SIGNOR; PMID 34199813]
42. UBA52+UBE2D1 complex activates RNF167 [SIGNOR; PMID 34199813]
43. UBA52+UBE2D2 complex activates RNF167 [SIGNOR; PMID 34199813]
44. UBA52+UBE2D3 complex activates RNF167 [SIGNOR; PMID 34199813]
45. UBA52+UBE2D4 complex activates RNF167 [SIGNOR; PMID 34199813]
46. UBA52+UBE2E1 complex activates RNF167 [SIGNOR; PMID 34199813]
47. UBA52+UBE2E2 complex activates RNF167 [SIGNOR; PMID 34199813]
48. UBA52+UBE2E3 complex activates RNF167 [SIGNOR; PMID 34199813]
49. UBA52+UBE2G1 complex activates RNF167 [SIGNOR; PMID 34199813]
50. UBA52+UBE2G2 complex activates RNF167 [SIGNOR; PMID 34199813]
51. UBA52+UBE2H complex activates RNF167 [SIGNOR; PMID 34199813]
52. UBA52+UBE2I complex activates RNF167 [SIGNOR; PMID 34199813]
53. UBA52+UBE2J1 complex activates RNF167 [SIGNOR; PMID 34199813]
54. UBA52+UBE2J2 complex activates RNF167 [SIGNOR; PMID 34199813]
55. UBA52+UBE2K complex activates RNF167 [SIGNOR; PMID 34199813]
56. UBA52+UBE2L3 complex activates RNF167 [SIGNOR; PMID 34199813]
57. UBA52+UBE2L5 complex activates RNF167 [SIGNOR; PMID 34199813]
58. UBA52+UBE2L6 complex activates RNF167 [SIGNOR; PMID 34199813]
59. UBA52+UBE2M complex activates RNF167 [SIGNOR; PMID 34199813]
60. UBA52+UBE2N complex activates RNF167 [SIGNOR; PMID 34199813]
61. UBA52+UBE2NL complex activates RNF167 [SIGNOR; PMID 34199813]
62. UBA52+UBE2Q1 complex activates RNF167 [SIGNOR; PMID 34199813]
63. UBA52+UBE2Q2 complex activates RNF167 [SIGNOR; PMID 34199813]
64. UBA52+UBE2R2 complex activates RNF167 [SIGNOR; PMID 34199813]
65. UBA52+UBE2S complex activates RNF167 [SIGNOR; PMID 34199813]
66. UBA52+UBE2T complex activates RNF167 [SIGNOR; PMID 34199813]
67. UBA52+UBE2U complex activates RNF167 [SIGNOR; PMID 34199813]
68. UBA52+UBE2V1 complex activates RNF167 [SIGNOR; PMID 34199813]
69. UBA52+UBE2V2 complex activates RNF167 [SIGNOR; PMID 34199813]
70. UBA52+UBE2W complex activates RNF167 [SIGNOR; PMID 34199813]
71. UBA52+UBE2Z complex activates RNF167 [SIGNOR; PMID 34199813]
72. UBB+UBE2A complex activates RNF167 [SIGNOR; PMID 34199813]
73. UBB+UBE2B complex activates RNF167 [SIGNOR; PMID 34199813]
74. UBB+UBE2C complex activates RNF167 [SIGNOR; PMID 34199813]
75. UBB+UBE2D1 complex activates RNF167 [SIGNOR; PMID 34199813]
76. UBB+UBE2D2 complex activates RNF167 [SIGNOR; PMID 34199813]
77. UBB+UBE2D3 complex activates RNF167 [SIGNOR; PMID 34199813]
78. UBB+UBE2D4 complex activates RNF167 [SIGNOR; PMID 34199813]
79. UBB+UBE2E1 complex activates RNF167 [SIGNOR; PMID 34199813]
80. UBB+UBE2E2 complex activates RNF167 [SIGNOR; PMID 34199813]
81. UBB+UBE2E3 complex activates RNF167 [SIGNOR; PMID 34199813]
82. UBB+UBE2G1 complex activates RNF167 [SIGNOR; PMID 34199813]
83. UBB+UBE2G2 complex activates RNF167 [SIGNOR; PMID 34199813]
84. UBB+UBE2H complex activates RNF167 [SIGNOR; PMID 34199813]
85. UBB+UBE2I complex activates RNF167 [SIGNOR; PMID 34199813]
86. UBB+UBE2J1 complex activates RNF167 [SIGNOR; PMID 34199813]
87. UBB+UBE2J2 complex activates RNF167 [SIGNOR; PMID 34199813]
88. UBB+UBE2K complex activates RNF167 [SIGNOR; PMID 34199813]
89. UBB+UBE2L3 complex activates RNF167 [SIGNOR; PMID 34199813]
90. UBB+UBE2L5 complex activates RNF167 [SIGNOR; PMID 34199813]
91. UBB+UBE2L6 complex activates RNF167 [SIGNOR; PMID 34199813]
92. UBB+UBE2M complex activates RNF167 [SIGNOR; PMID 34199813]
93. UBB+UBE2N complex activates RNF167 [SIGNOR; PMID 34199813]
94. UBB+UBE2NL complex activates RNF167 [SIGNOR; PMID 34199813]
95. UBB+UBE2Q1 complex activates RNF167 [SIGNOR; PMID 34199813]
96. UBB+UBE2Q2 complex activates RNF167 [SIGNOR; PMID 34199813]
97. UBB+UBE2R2 complex activates RNF167 [SIGNOR; PMID 34199813]
98. UBB+UBE2S complex activates RNF167 [SIGNOR; PMID 34199813]
99. UBB+UBE2T complex activates RNF167 [SIGNOR; PMID 34199813]
100. UBB+UBE2U complex activates RNF167 [SIGNOR; PMID 34199813]
101. UBB+UBE2V1 complex activates RNF167 [SIGNOR; PMID 34199813]
102. UBB+UBE2V2 complex activates RNF167 [SIGNOR; PMID 34199813]
103. UBB+UBE2W complex activates RNF167 [SIGNOR; PMID 34199813]
104. UBB+UBE2Z complex activates RNF167 [SIGNOR; PMID 34199813]
105. UBC+UBE2A complex activates RNF167 [SIGNOR; PMID 34199813]
106. UBC+UBE2B complex activates RNF167 [SIGNOR; PMID 34199813]
107. UBC+UBE2C complex activates RNF167 [SIGNOR; PMID 34199813]
108. UBC+UBE2D1 complex activates RNF167 [SIGNOR; PMID 34199813]
109. UBC+UBE2D2 complex activates RNF167 [SIGNOR; PMID 34199813]
110. UBC+UBE2D3 complex activates RNF167 [SIGNOR; PMID 34199813]
111. UBC+UBE2D4 complex activates RNF167 [SIGNOR; PMID 34199813]
112. UBC+UBE2E1 complex activates RNF167 [SIGNOR; PMID 34199813]
113. UBC+UBE2E2 complex activates RNF167 [SIGNOR; PMID 34199813]
114. UBC+UBE2E3 complex activates RNF167 [SIGNOR; PMID 34199813]
115. UBC+UBE2G1 complex activates RNF167 [SIGNOR; PMID 34199813]
116. UBC+UBE2G2 complex activates RNF167 [SIGNOR; PMID 34199813]
117. UBC+UBE2H complex activates RNF167 [SIGNOR; PMID 34199813]
118. UBC+UBE2I complex activates RNF167 [SIGNOR; PMID 34199813]
119. UBC+UBE2J1 complex activates RNF167 [SIGNOR; PMID 34199813]
120. UBC+UBE2J2 complex activates RNF167 [SIGNOR; PMID 34199813]
121. UBC+UBE2K complex activates RNF167 [SIGNOR; PMID 34199813]
122. UBC+UBE2L3 complex activates RNF167 [SIGNOR; PMID 34199813]
123. UBC+UBE2L5 complex activates RNF167 [SIGNOR; PMID 34199813]
124. UBC+UBE2L6 complex activates RNF167 [SIGNOR; PMID 34199813]
125. UBC+UBE2M complex activates RNF167 [SIGNOR; PMID 34199813]
126. UBC+UBE2N complex activates RNF167 [SIGNOR; PMID 34199813]
127. UBC+UBE2NL complex activates RNF167 [SIGNOR; PMID 34199813]
128. UBC+UBE2Q1 complex activates RNF167 [SIGNOR; PMID 34199813]
129. UBC+UBE2Q2 complex activates RNF167 [SIGNOR; PMID 34199813]
130. UBC+UBE2R2 complex activates RNF167 [SIGNOR; PMID 34199813]
131. UBC+UBE2S complex activates RNF167 [SIGNOR; PMID 34199813]
132. UBC+UBE2T complex activates RNF167 [SIGNOR; PMID 34199813]
133. UBC+UBE2U complex activates RNF167 [SIGNOR; PMID 34199813]
134. UBC+UBE2V1 complex activates RNF167 [SIGNOR; PMID 34199813]
135. UBC+UBE2V2 complex activates RNF167 [SIGNOR; PMID 34199813]
136. UBC+UBE2W complex activates RNF167 [SIGNOR; PMID 34199813]
137. UBC+UBE2Z complex activates RNF167 [SIGNOR; PMID 34199813]
138. Binding partners, no direction known: RNF167 [BioGRID, HINT; PMID 24387786, 16314844, 33650289]; UBE2D1 [HINT, Lit-BM-17, SPIKE; PMID 16314844, 33650289, 35114100, 19690564]; UBE2D2 [BioGRID, HINT, SPIKE; PMID 35887194, 29643511, 33650289, 35114100, 19690564]; UBE2D3 [HINT, SPIKE; PMID 33650289, 19690564]; UBE2D4 [HINT, SPIKE; PMID 33650289, 19690564]; UBE2E3 [HINT, Lit-BM-17, SPIKE; PMID 33650289, 19690564, 23414517]

Intercellular roles and location: cell surface, intracellular, plasma membrane, transmembrane, transmembrane predicted